Reaction: CMP-N-acetylneuraminate + GD1a <=> CMP + GT1aalpha
KEGG reaction R05945

Equation:
CMP-N-acetylneuraminate + GD1a <=> CMP + GT1aalpha

Pathways:
- Glycosphingolipid biosynthesis - ganglio series (map00604)
- Metabolic pathways (map01100)

Orthologs:
- N-acetylgalactosaminide alpha-2,6-sialyltransferase (sialyltransferase 7F) (ST6GALNAC6, K03376): human ST6GALNAC6

Comment:
- Siat7f
